Tartrazine
Cavia porcellus, Comparative Toxicogenomics Database, MeSH D013645

Effects on cell and tissue processes:
- ARSB protein inhibits the reaction [[Ovalbumin results in increased susceptibility to Tartrazine] which results in increased smooth muscle contraction], in Trachea, Muscle, Smooth (PMID 7257821)
- FPL 55712 inhibits the reaction [[Ovalbumin results in increased susceptibility to Tartrazine] which results in increased smooth muscle contraction], in Trachea, Muscle, Smooth (PMID 7257821)
- [Ovalbumin results in increased susceptibility to Tartrazine] which results in increased smooth muscle contraction, in Trachea, Muscle, Smooth (PMID 7257821)
- Tartrazine inhibits the reaction [Arachidonic Acid results in increased smooth muscle contraction], in Trachea, Muscle, Smooth (PMID 7257821)
